N(6)-(5-O-phospho-D-ribulosyl)-L-lysyl-[protein] (cpd42952) in ModelSEED biochemistry

Formed in:
- ribose-5-phosphate + L-lysyl-[protein] <=> H2O + N(6)-(5-O-phospho-D-ribulosyl)-L-lysyl-[protein] (rxn49074)
Consumed in:
- H2O + N(6)-(5-O-phospho-D-ribulosyl)-L-lysyl-[protein] <=> Phosphate + N(6)-D-ribulosyl-L-lysyl-[protein] (rxn49156)